Pathway: IMP biosynthesis via de novo pathway
Organism: Wolinella succinogenes (strain ATCC 29543 / DSM 1740 / CCUG 13145 / JCM 31913 / LMG 7466 / NCTC 11488 / FDC 602W) (Vibrio succinogenes)

Class: Purine metabolism

Sub-pathway: 5-amino-1-(5-phospho-D-ribosyl)imidazole-4-carboxamide from 5-amino-1-(5-phospho-D-ribosyl)imidazole-4-carboxylate
Step 1 of 2: Phosphoribosylaminoimidazole-succinocarboxamide synthase, gene purC (WS0607), UniProt Q7M9X5, EC 6.3.2.6
  5-amino-1-(5-phospho-D-ribosyl)imidazole-4-carboxylate + L-aspartate + ATP = (2S)-2-[5-amino-1-(5-phospho-beta-D-ribosyl)imidazole-4-carboxamido]succinate + ADP + phosphate + 2 H(+) [RHEA:22628]
  Evidence for the pathway: by sequence model

Sub-pathway: N(2)-formyl-N(1)-(5-phospho-D-ribosyl)glycinamide from N(1)-(5-phospho-D-ribosyl)glycinamide (formate route)
Step 1 of 1: Formate-dependent phosphoribosylglycinamide formyltransferase, gene purT (WS1646), UniProt Q7M8I0, EC 6.3.1.21
  N(1)-(5-phospho-beta-D-ribosyl)glycinamide + formate + ATP => N(2)-formyl-N(1)-(5-phospho-beta-D-ribosyl)glycinamide + ADP + phosphate + H(+) [RHEA:24829]
  Evidence for the pathway: by sequence model

Sub-pathway: 5-amino-1-(5-phospho-D-ribosyl)imidazole from N(2)-formyl-N(1)-(5-phospho-D-ribosyl)glycinamide
Step 1 of 2: Phosphoribosylformylglycinamidine synthase subunit PurL, gene purL (WS0827), UniProt Q7M9L5, EC 6.3.5.3
  N(2)-formyl-N(1)-(5-phospho-beta-D-ribosyl)glycinamide + L-glutamine + ATP + H2O = 2-formamido-N(1)-(5-O-phospho-beta-D-ribosyl)acetamidine + L-glutamate + ADP + phosphate + H(+) [RHEA:17129]
  Location: Cytoplasm
  Evidence for the pathway: by sequence model
Step 1 of 2: Phosphoribosylformylglycinamidine synthase subunit PurQ, gene purQ (WS0605), UniProt Q7M9X7, EC 6.3.5.3, 3.5.1.2
  N(2)-formyl-N(1)-(5-phospho-beta-D-ribosyl)glycinamide + L-glutamine + ATP + H2O = 2-formamido-N(1)-(5-O-phospho-beta-D-ribosyl)acetamidine + L-glutamate + ADP + phosphate + H(+) [RHEA:17129]
  L-glutamine + H2O = L-glutamate + NH4(+) [RHEA:15889]
  Location: Cytoplasm
  Evidence for the pathway: by sequence model
